Enzyme: dye decolorizing peroxidase
EC 1.11.1.19
Class: Oxidoreductases > Acting on a peroxide as acceptor > Peroxidases
Systematic name: Reactive-Blue-5:hydrogen-peroxide oxidoreductase
Also called: DyP; DyP-type peroxidase

Reaction:
* Reactive Blue 5 + 2 H2O2 = phthalate + 2,2'-disulfonyl azobenzene + 3-[(4-amino-6-chloro-1,3,5-triazin-2-yl)amino]benzenesulfonate + 2 H2O

Reactions in KEGG:
* Reactive Blue 5 + 2 Hydrogen peroxide <=> Phthalate + 2,2'-Disulfonyl azobenzene + 3-[(4-Amino-6-chloro-1,3,5-triazin-2-yl)amino]benzenesulfonate + 2 H2O (R10915)

Substrates:
* Reactive Blue 5; H2O2

Products:
* phthalate; 2,2'-disulfonyl azobenzene; 3-[(4-amino-6-chloro-1,3,5-triazin-2-yl)amino]benzenesulfonate; H2O

Comment:
* Heme proteins with proximal histidine secreted by basidiomycetous fungi and eubacteria. They are similar to EC 1.11.1.16 versatile peroxidase (oxidation of Reactive Black 5, phenols, veratryl alcohol), but differ from the latter in their ability to efficiently oxidize a number of recalcitrant anthraquinone dyes, and inability to oxidize Mn(II). The model substrate Reactive Blue 5 is converted with high efficiency via a so far unique mechanism that combines oxidative and hydrolytic steps and leads to the formation of phthalic acid. Bacterial TfuDyP catalyses sulfoxidation.

Orthologs:
* dye decolorizing peroxidase (K15733)

History:
* EC 1.11.1.19 created 2011, modified 2015

References:
* Kim SJ and Shoda M. Purification and characterization of a novel peroxidase from Geotrichum candidum  dec 1 involved in decolorization of dyes. Appl Environ Microbiol 65:1029-35 (1999) PMID:10049859
* Sugano Y et al. Role of H164 in a unique dye-decolorizing heme peroxidase DyP. Biochem Biophys Res Commun 322:126-32 (2004) PMID:15313183
* Zubieta C et al. Identification and structural characterization of heme binding in a novel dye-decolorizing peroxidase, TyrA. Proteins 69:234-43 (2007) PMID:17654547
* Sugano Y et al. Degradation pathway of an anthraquinone dye catalyzed by a unique peroxidase DyP  from Thanatephorus cucumeris Dec 1. Biodegradation 20:433-40 (2009) PMID:19009358
* Sugano Y. DyP-type peroxidases comprise a novel heme peroxidase family. Cell Mol Life Sci 66:1387-403 (2009) PMID:19099183
* Ogola HJ et al. Molecular characterization of a novel peroxidase from the cyanobacterium Anabaena sp. strain PCC 7120. Appl Environ Microbiol 75:7509-18 (2009) PMID:19801472
* van Bloois E et al. A robust and extracellular heme-containing peroxidase from Thermobifida fusca as prototype of a bacterial peroxidase superfamily. Appl Microbiol Biotechnol 86:1419-30 (2010) PMID:19967355
* Liers C et al. DyP-like peroxidases of the jelly fungus Auricularia auricula-judae oxidize nonphenolic lignin model compounds and high-redox potential dyes. Appl Microbiol Biotechnol 85:1869-79 (2010) PMID:19756587
* Hofrichter M et al. New and classic families of secreted fungal heme peroxidases. Appl Microbiol Biotechnol 87:871-97 (2010) PMID:20495915
